4-(5-benzo(1,3)dioxol-5-yl-4-pyridin-2-yl-1H-imidazol-2-yl)benzamide (part 46 of 119)
Homo sapiens, Comparative Toxicogenomics Database, MeSH C459179

- [NOG protein co-treated with Valproic Acid co-treated with dorsomorphin co-treated with 4-(5-benzo(1,3)dioxol-5-yl-4-pyridin-2-yl-1H-imidazol-2-yl)benzamide] results in decreased expression of GCNT1 mRNA (PMID 27188386)
- [NOG protein co-treated with Vorinostat co-treated with dorsomorphin co-treated with 4-(5-benzo(1,3)dioxol-5-yl-4-pyridin-2-yl-1H-imidazol-2-yl)benzamide] results in decreased expression of GCNT1 mRNA (PMID 27188386)
- [NOG protein co-treated with Vorinostat co-treated with dorsomorphin co-treated with 4-(5-benzo(1,3)dioxol-5-yl-4-pyridin-2-yl-1H-imidazol-2-yl)benzamide] results in decreased expression of GCNT2 mRNA (PMID 27188386)
- [NOG protein co-treated with entinostat co-treated with dorsomorphin co-treated with 4-(5-benzo(1,3)dioxol-5-yl-4-pyridin-2-yl-1H-imidazol-2-yl)benzamide] results in increased expression of GCOM1 mRNA (PMID 27188386)
- [NOG protein co-treated with Valproic Acid co-treated with dorsomorphin co-treated with 4-(5-benzo(1,3)dioxol-5-yl-4-pyridin-2-yl-1H-imidazol-2-yl)benzamide] results in increased expression of GCOM1 mRNA (PMID 27188386)
- [NOG protein co-treated with Valproic Acid co-treated with dorsomorphin co-treated with 4-(5-benzo(1,3)dioxol-5-yl-4-pyridin-2-yl-1H-imidazol-2-yl)benzamide] results in increased expression of GDAP1 mRNA (PMID 27188386)
- [NOG protein co-treated with belinostat co-treated with dorsomorphin co-treated with 4-(5-benzo(1,3)dioxol-5-yl-4-pyridin-2-yl-1H-imidazol-2-yl)benzamide] results in increased expression of GDAP1L1 mRNA (PMID 27188386)
- [NOG protein co-treated with entinostat co-treated with dorsomorphin co-treated with 4-(5-benzo(1,3)dioxol-5-yl-4-pyridin-2-yl-1H-imidazol-2-yl)benzamide] results in increased expression of GDAP1L1 mRNA (PMID 27188386)
- [NOG protein co-treated with mercuric bromide co-treated with dorsomorphin co-treated with 4-(5-benzo(1,3)dioxol-5-yl-4-pyridin-2-yl-1H-imidazol-2-yl)benzamide] results in decreased expression of GDAP1L1 mRNA (PMID 27188386)
- [NOG protein co-treated with Phenylmercuric Acetate co-treated with dorsomorphin co-treated with 4-(5-benzo(1,3)dioxol-5-yl-4-pyridin-2-yl-1H-imidazol-2-yl)benzamide] results in decreased expression of GDAP1L1 mRNA (PMID 27188386)
- [NOG protein co-treated with Panobinostat co-treated with dorsomorphin co-treated with 4-(5-benzo(1,3)dioxol-5-yl-4-pyridin-2-yl-1H-imidazol-2-yl)benzamide] results in increased expression of GDF10 mRNA (PMID 27188386)
- [NOG protein co-treated with Phenylmercuric Acetate co-treated with dorsomorphin co-treated with 4-(5-benzo(1,3)dioxol-5-yl-4-pyridin-2-yl-1H-imidazol-2-yl)benzamide] results in increased expression of GDF10 mRNA (PMID 27188386)
- [NOG protein co-treated with Valproic Acid co-treated with dorsomorphin co-treated with 4-(5-benzo(1,3)dioxol-5-yl-4-pyridin-2-yl-1H-imidazol-2-yl)benzamide] results in increased expression of GDF10 mRNA (PMID 27188386)
- [NOG protein co-treated with entinostat co-treated with dorsomorphin co-treated with 4-(5-benzo(1,3)dioxol-5-yl-4-pyridin-2-yl-1H-imidazol-2-yl)benzamide] results in increased expression of GDF15 mRNA (PMID 27188386)
- [NOG protein co-treated with mercuric bromide co-treated with dorsomorphin co-treated with 4-(5-benzo(1,3)dioxol-5-yl-4-pyridin-2-yl-1H-imidazol-2-yl)benzamide] results in increased expression of GDF15 mRNA (PMID 27188386)
- [NOG protein co-treated with p-Chloromercuribenzoic Acid co-treated with dorsomorphin co-treated with 4-(5-benzo(1,3)dioxol-5-yl-4-pyridin-2-yl-1H-imidazol-2-yl)benzamide] results in increased expression of GDF15 mRNA (PMID 27188386)
- [NOG protein co-treated with Phenylmercuric Acetate co-treated with dorsomorphin co-treated with 4-(5-benzo(1,3)dioxol-5-yl-4-pyridin-2-yl-1H-imidazol-2-yl)benzamide] results in increased expression of GDNF mRNA (PMID 27188386)
- [NOG protein co-treated with trichostatin A co-treated with dorsomorphin co-treated with 4-(5-benzo(1,3)dioxol-5-yl-4-pyridin-2-yl-1H-imidazol-2-yl)benzamide] results in decreased expression of GDPD1 mRNA (PMID 27188386)
- [NOG protein co-treated with entinostat co-treated with dorsomorphin co-treated with 4-(5-benzo(1,3)dioxol-5-yl-4-pyridin-2-yl-1H-imidazol-2-yl)benzamide] results in increased expression of GDPD2 mRNA (PMID 27188386)
- [NOG protein co-treated with Phenylmercuric Acetate co-treated with dorsomorphin co-treated with 4-(5-benzo(1,3)dioxol-5-yl-4-pyridin-2-yl-1H-imidazol-2-yl)benzamide] results in decreased expression of GEM mRNA (PMID 27188386)
- [NOG protein co-treated with p-Chloromercuribenzoic Acid co-treated with dorsomorphin co-treated with 4-(5-benzo(1,3)dioxol-5-yl-4-pyridin-2-yl-1H-imidazol-2-yl)benzamide] results in decreased expression of GEMIN8 mRNA (PMID 27188386)
- [NOG protein co-treated with Phenylmercuric Acetate co-treated with dorsomorphin co-treated with 4-(5-benzo(1,3)dioxol-5-yl-4-pyridin-2-yl-1H-imidazol-2-yl)benzamide] results in decreased expression of GEMIN8 mRNA (PMID 27188386)
- [NOG protein co-treated with Valproic Acid co-treated with dorsomorphin co-treated with 4-(5-benzo(1,3)dioxol-5-yl-4-pyridin-2-yl-1H-imidazol-2-yl)benzamide] results in increased expression of GFOD1 mRNA (PMID 27188386)
- [NOG protein co-treated with Valproic Acid co-treated with dorsomorphin co-treated with 4-(5-benzo(1,3)dioxol-5-yl-4-pyridin-2-yl-1H-imidazol-2-yl)benzamide] results in decreased expression of GFOD3P mRNA (PMID 27188386)
- [NOG protein co-treated with Phenylmercuric Acetate co-treated with dorsomorphin co-treated with 4-(5-benzo(1,3)dioxol-5-yl-4-pyridin-2-yl-1H-imidazol-2-yl)benzamide] results in increased expression of GFPT1 mRNA (PMID 27188386)
- [NOG protein co-treated with entinostat co-treated with dorsomorphin co-treated with 4-(5-benzo(1,3)dioxol-5-yl-4-pyridin-2-yl-1H-imidazol-2-yl)benzamide] results in increased expression of GFPT2 mRNA (PMID 27188386)
- [NOG protein co-treated with Phenylmercuric Acetate co-treated with dorsomorphin co-treated with 4-(5-benzo(1,3)dioxol-5-yl-4-pyridin-2-yl-1H-imidazol-2-yl)benzamide] results in increased expression of GFPT2 mRNA (PMID 27188386)
- [NOG protein co-treated with belinostat co-treated with dorsomorphin co-treated with 4-(5-benzo(1,3)dioxol-5-yl-4-pyridin-2-yl-1H-imidazol-2-yl)benzamide] results in decreased expression of GFRA1 mRNA (PMID 27188386)
- [NOG protein co-treated with entinostat co-treated with dorsomorphin co-treated with 4-(5-benzo(1,3)dioxol-5-yl-4-pyridin-2-yl-1H-imidazol-2-yl)benzamide] results in decreased expression of GFRA1 mRNA (PMID 27188386)
- [NOG protein co-treated with p-Chloromercuribenzoic Acid co-treated with dorsomorphin co-treated with 4-(5-benzo(1,3)dioxol-5-yl-4-pyridin-2-yl-1H-imidazol-2-yl)benzamide] results in decreased expression of GFRA1 mRNA (PMID 27188386)
- [NOG protein co-treated with Phenylmercuric Acetate co-treated with dorsomorphin co-treated with 4-(5-benzo(1,3)dioxol-5-yl-4-pyridin-2-yl-1H-imidazol-2-yl)benzamide] results in decreased expression of GFRA1 mRNA (PMID 27188386)
- [NOG protein co-treated with trichostatin A co-treated with dorsomorphin co-treated with 4-(5-benzo(1,3)dioxol-5-yl-4-pyridin-2-yl-1H-imidazol-2-yl)benzamide] results in increased expression of GFRA1 mRNA (PMID 27188386)
- [NOG protein co-treated with Valproic Acid co-treated with dorsomorphin co-treated with 4-(5-benzo(1,3)dioxol-5-yl-4-pyridin-2-yl-1H-imidazol-2-yl)benzamide] results in increased expression of GFRA1 mRNA (PMID 27188386)
- [NOG protein co-treated with Vorinostat co-treated with dorsomorphin co-treated with 4-(5-benzo(1,3)dioxol-5-yl-4-pyridin-2-yl-1H-imidazol-2-yl)benzamide] results in increased expression of GFRA1 mRNA (PMID 27188386)
- [NOG protein co-treated with Phenylmercuric Acetate co-treated with dorsomorphin co-treated with 4-(5-benzo(1,3)dioxol-5-yl-4-pyridin-2-yl-1H-imidazol-2-yl)benzamide] results in decreased expression of GFRA2 mRNA (PMID 27188386)
- [NOG protein co-treated with Valproic Acid co-treated with dorsomorphin co-treated with 4-(5-benzo(1,3)dioxol-5-yl-4-pyridin-2-yl-1H-imidazol-2-yl)benzamide] results in increased expression of GFRA2 mRNA (PMID 27188386)
- [NOG protein co-treated with trichostatin A co-treated with dorsomorphin co-treated with 4-(5-benzo(1,3)dioxol-5-yl-4-pyridin-2-yl-1H-imidazol-2-yl)benzamide] results in increased expression of GFRA3 mRNA (PMID 27188386)
- [NOG protein co-treated with Valproic Acid co-treated with dorsomorphin co-treated with 4-(5-benzo(1,3)dioxol-5-yl-4-pyridin-2-yl-1H-imidazol-2-yl)benzamide] results in increased expression of GFRA3 mRNA (PMID 27188386)
- [NOG protein co-treated with Valproic Acid co-treated with dorsomorphin co-treated with 4-(5-benzo(1,3)dioxol-5-yl-4-pyridin-2-yl-1H-imidazol-2-yl)benzamide] results in increased expression of GFUS mRNA (PMID 27188386)
- [NOG protein co-treated with trichostatin A co-treated with dorsomorphin co-treated with 4-(5-benzo(1,3)dioxol-5-yl-4-pyridin-2-yl-1H-imidazol-2-yl)benzamide] results in decreased expression of GGA2 mRNA (PMID 27188386)
- [NOG protein co-treated with Valproic Acid co-treated with dorsomorphin co-treated with 4-(5-benzo(1,3)dioxol-5-yl-4-pyridin-2-yl-1H-imidazol-2-yl)benzamide] results in decreased expression of GGA2 mRNA (PMID 27188386)
- [NOG protein co-treated with Phenylmercuric Acetate co-treated with dorsomorphin co-treated with 4-(5-benzo(1,3)dioxol-5-yl-4-pyridin-2-yl-1H-imidazol-2-yl)benzamide] results in increased expression of GGCX mRNA (PMID 27188386)
- [NOG protein co-treated with entinostat co-treated with dorsomorphin co-treated with 4-(5-benzo(1,3)dioxol-5-yl-4-pyridin-2-yl-1H-imidazol-2-yl)benzamide] results in increased expression of GGT1 mRNA (PMID 27188386)
- [NOG protein co-treated with Valproic Acid co-treated with dorsomorphin co-treated with 4-(5-benzo(1,3)dioxol-5-yl-4-pyridin-2-yl-1H-imidazol-2-yl)benzamide] results in increased expression of GGTA1 mRNA (PMID 27188386)
- [NOG protein co-treated with Valproic Acid co-treated with dorsomorphin co-treated with 4-(5-benzo(1,3)dioxol-5-yl-4-pyridin-2-yl-1H-imidazol-2-yl)benzamide] results in increased expression of GHET1 mRNA (PMID 27188386)
- [NOG protein co-treated with Phenylmercuric Acetate co-treated with dorsomorphin co-treated with 4-(5-benzo(1,3)dioxol-5-yl-4-pyridin-2-yl-1H-imidazol-2-yl)benzamide] results in increased expression of GHR mRNA (PMID 27188386)
- [NOG protein co-treated with Valproic Acid co-treated with dorsomorphin co-treated with 4-(5-benzo(1,3)dioxol-5-yl-4-pyridin-2-yl-1H-imidazol-2-yl)benzamide] results in increased expression of GHR mRNA (PMID 27188386)
- [NOG protein co-treated with trichostatin A co-treated with dorsomorphin co-treated with 4-(5-benzo(1,3)dioxol-5-yl-4-pyridin-2-yl-1H-imidazol-2-yl)benzamide] results in decreased expression of GHRH mRNA (PMID 27188386)
- [NOG protein co-treated with Vorinostat co-treated with dorsomorphin co-treated with 4-(5-benzo(1,3)dioxol-5-yl-4-pyridin-2-yl-1H-imidazol-2-yl)benzamide] results in decreased expression of GHRH mRNA (PMID 27188386)
- [NOG protein co-treated with Phenylmercuric Acetate co-treated with dorsomorphin co-treated with 4-(5-benzo(1,3)dioxol-5-yl-4-pyridin-2-yl-1H-imidazol-2-yl)benzamide] results in decreased expression of GINS3 mRNA (PMID 27188386)
- [NOG protein co-treated with p-Chloromercuribenzoic Acid co-treated with dorsomorphin co-treated with 4-(5-benzo(1,3)dioxol-5-yl-4-pyridin-2-yl-1H-imidazol-2-yl)benzamide] results in increased expression of GINS4 mRNA (PMID 27188386)
- [NOG protein co-treated with Phenylmercuric Acetate co-treated with dorsomorphin co-treated with 4-(5-benzo(1,3)dioxol-5-yl-4-pyridin-2-yl-1H-imidazol-2-yl)benzamide] results in decreased expression of GIT2 mRNA (PMID 27188386)
- [NOG protein co-treated with Valproic Acid co-treated with dorsomorphin co-treated with 4-(5-benzo(1,3)dioxol-5-yl-4-pyridin-2-yl-1H-imidazol-2-yl)benzamide] results in decreased expression of GIT2 mRNA (PMID 27188386)
- [NOG protein co-treated with entinostat co-treated with dorsomorphin co-treated with 4-(5-benzo(1,3)dioxol-5-yl-4-pyridin-2-yl-1H-imidazol-2-yl)benzamide] results in increased expression of GJA3 mRNA (PMID 27188386)
- [NOG protein co-treated with Panobinostat co-treated with dorsomorphin co-treated with 4-(5-benzo(1,3)dioxol-5-yl-4-pyridin-2-yl-1H-imidazol-2-yl)benzamide] results in increased expression of GJA3 mRNA (PMID 27188386)
- [NOG protein co-treated with trichostatin A co-treated with dorsomorphin co-treated with 4-(5-benzo(1,3)dioxol-5-yl-4-pyridin-2-yl-1H-imidazol-2-yl)benzamide] results in increased expression of GJA3 mRNA (PMID 27188386)
- [NOG protein co-treated with Valproic Acid co-treated with dorsomorphin co-treated with 4-(5-benzo(1,3)dioxol-5-yl-4-pyridin-2-yl-1H-imidazol-2-yl)benzamide] results in increased expression of GJA3 mRNA (PMID 27188386)
- [NOG protein co-treated with mercuric bromide co-treated with dorsomorphin co-treated with 4-(5-benzo(1,3)dioxol-5-yl-4-pyridin-2-yl-1H-imidazol-2-yl)benzamide] results in increased expression of GJB2 mRNA (PMID 27188386)
- [NOG protein co-treated with Panobinostat co-treated with dorsomorphin co-treated with 4-(5-benzo(1,3)dioxol-5-yl-4-pyridin-2-yl-1H-imidazol-2-yl)benzamide] results in increased expression of GJB2 mRNA (PMID 27188386)
- [NOG protein co-treated with Phenylmercuric Acetate co-treated with dorsomorphin co-treated with 4-(5-benzo(1,3)dioxol-5-yl-4-pyridin-2-yl-1H-imidazol-2-yl)benzamide] results in increased expression of GJB2 mRNA (PMID 27188386)
- [NOG protein co-treated with Valproic Acid co-treated with dorsomorphin co-treated with 4-(5-benzo(1,3)dioxol-5-yl-4-pyridin-2-yl-1H-imidazol-2-yl)benzamide] results in increased expression of GJB2 mRNA (PMID 27188386)
- [NOG protein co-treated with Phenylmercuric Acetate co-treated with dorsomorphin co-treated with 4-(5-benzo(1,3)dioxol-5-yl-4-pyridin-2-yl-1H-imidazol-2-yl)benzamide] results in decreased expression of GJC1 mRNA (PMID 27188386)
- [NOG protein co-treated with Valproic Acid co-treated with dorsomorphin co-treated with 4-(5-benzo(1,3)dioxol-5-yl-4-pyridin-2-yl-1H-imidazol-2-yl)benzamide] results in decreased expression of GJC1 mRNA (PMID 27188386)
- [NOG protein co-treated with Valproic Acid co-treated with dorsomorphin co-treated with 4-(5-benzo(1,3)dioxol-5-yl-4-pyridin-2-yl-1H-imidazol-2-yl)benzamide] results in increased expression of GK mRNA (PMID 27188386)
- [NOG protein co-treated with trichostatin A co-treated with dorsomorphin co-treated with 4-(5-benzo(1,3)dioxol-5-yl-4-pyridin-2-yl-1H-imidazol-2-yl)benzamide] results in decreased expression of GK5 mRNA (PMID 27188386)
- [NOG protein co-treated with Valproic Acid co-treated with dorsomorphin co-treated with 4-(5-benzo(1,3)dioxol-5-yl-4-pyridin-2-yl-1H-imidazol-2-yl)benzamide] results in decreased expression of GK5 mRNA (PMID 27188386)
- [NOG protein co-treated with entinostat co-treated with dorsomorphin co-treated with 4-(5-benzo(1,3)dioxol-5-yl-4-pyridin-2-yl-1H-imidazol-2-yl)benzamide] results in decreased expression of GKAP1 mRNA (PMID 27188386)
- [NOG protein co-treated with Panobinostat co-treated with dorsomorphin co-treated with 4-(5-benzo(1,3)dioxol-5-yl-4-pyridin-2-yl-1H-imidazol-2-yl)benzamide] results in decreased expression of GKAP1 mRNA (PMID 27188386)
- [NOG protein co-treated with Phenylmercuric Acetate co-treated with dorsomorphin co-treated with 4-(5-benzo(1,3)dioxol-5-yl-4-pyridin-2-yl-1H-imidazol-2-yl)benzamide] results in decreased expression of GKAP1 mRNA (PMID 27188386)
- [NOG protein co-treated with trichostatin A co-treated with dorsomorphin co-treated with 4-(5-benzo(1,3)dioxol-5-yl-4-pyridin-2-yl-1H-imidazol-2-yl)benzamide] results in decreased expression of GKAP1 mRNA (PMID 27188386)
- [NOG protein co-treated with Valproic Acid co-treated with dorsomorphin co-treated with 4-(5-benzo(1,3)dioxol-5-yl-4-pyridin-2-yl-1H-imidazol-2-yl)benzamide] results in decreased expression of GKAP1 mRNA (PMID 27188386)
- [NOG protein co-treated with Phenylmercuric Acetate co-treated with dorsomorphin co-treated with 4-(5-benzo(1,3)dioxol-5-yl-4-pyridin-2-yl-1H-imidazol-2-yl)benzamide] results in increased expression of GLA mRNA (PMID 27188386)
- [NOG protein co-treated with belinostat co-treated with dorsomorphin co-treated with 4-(5-benzo(1,3)dioxol-5-yl-4-pyridin-2-yl-1H-imidazol-2-yl)benzamide] results in increased expression of GLB1L3 mRNA (PMID 27188386)
- [NOG protein co-treated with entinostat co-treated with dorsomorphin co-treated with 4-(5-benzo(1,3)dioxol-5-yl-4-pyridin-2-yl-1H-imidazol-2-yl)benzamide] results in increased expression of GLB1L3 mRNA (PMID 27188386)
- [NOG protein co-treated with Valproic Acid co-treated with dorsomorphin co-treated with 4-(5-benzo(1,3)dioxol-5-yl-4-pyridin-2-yl-1H-imidazol-2-yl)benzamide] results in increased expression of GLB1L3 mRNA (PMID 27188386)
- [NOG protein co-treated with entinostat co-treated with dorsomorphin co-treated with 4-(5-benzo(1,3)dioxol-5-yl-4-pyridin-2-yl-1H-imidazol-2-yl)benzamide] results in decreased expression of GLCCI1 mRNA (PMID 27188386)
- [NOG protein co-treated with Panobinostat co-treated with dorsomorphin co-treated with 4-(5-benzo(1,3)dioxol-5-yl-4-pyridin-2-yl-1H-imidazol-2-yl)benzamide] results in decreased expression of GLCCI1 mRNA (PMID 27188386)
- [NOG protein co-treated with Phenylmercuric Acetate co-treated with dorsomorphin co-treated with 4-(5-benzo(1,3)dioxol-5-yl-4-pyridin-2-yl-1H-imidazol-2-yl)benzamide] results in decreased expression of GLCCI1 mRNA (PMID 27188386)
- [NOG protein co-treated with trichostatin A co-treated with dorsomorphin co-treated with 4-(5-benzo(1,3)dioxol-5-yl-4-pyridin-2-yl-1H-imidazol-2-yl)benzamide] results in decreased expression of GLCCI1 mRNA (PMID 27188386)
- [NOG protein co-treated with Valproic Acid co-treated with dorsomorphin co-treated with 4-(5-benzo(1,3)dioxol-5-yl-4-pyridin-2-yl-1H-imidazol-2-yl)benzamide] results in decreased expression of GLCCI1 mRNA (PMID 27188386)
- [NOG protein co-treated with Phenylmercuric Acetate co-treated with dorsomorphin co-treated with 4-(5-benzo(1,3)dioxol-5-yl-4-pyridin-2-yl-1H-imidazol-2-yl)benzamide] results in decreased expression of GLDN mRNA (PMID 27188386)
- [NOG protein co-treated with methylmercuric chloride co-treated with dorsomorphin co-treated with 4-(5-benzo(1,3)dioxol-5-yl-4-pyridin-2-yl-1H-imidazol-2-yl)benzamide] results in increased expression of GLI2 mRNA (PMID 27188386)
- [NOG protein co-treated with trichostatin A co-treated with dorsomorphin co-treated with 4-(5-benzo(1,3)dioxol-5-yl-4-pyridin-2-yl-1H-imidazol-2-yl)benzamide] results in decreased expression of GLI2 mRNA (PMID 27188386)
- [NOG protein co-treated with Valproic Acid co-treated with dorsomorphin co-treated with 4-(5-benzo(1,3)dioxol-5-yl-4-pyridin-2-yl-1H-imidazol-2-yl)benzamide] results in decreased expression of GLI2 mRNA (PMID 27188386)
- [NOG protein co-treated with Phenylmercuric Acetate co-treated with dorsomorphin co-treated with 4-(5-benzo(1,3)dioxol-5-yl-4-pyridin-2-yl-1H-imidazol-2-yl)benzamide] results in decreased expression of GLI3 mRNA (PMID 27188386)
- [NOG protein co-treated with mercuric bromide co-treated with dorsomorphin co-treated with 4-(5-benzo(1,3)dioxol-5-yl-4-pyridin-2-yl-1H-imidazol-2-yl)benzamide] results in increased expression of GLIPR1 mRNA (PMID 27188386)
- [NOG protein co-treated with Phenylmercuric Acetate co-treated with dorsomorphin co-treated with 4-(5-benzo(1,3)dioxol-5-yl-4-pyridin-2-yl-1H-imidazol-2-yl)benzamide] results in increased expression of GLIPR1 mRNA (PMID 27188386)
- [NOG protein co-treated with Valproic Acid co-treated with dorsomorphin co-treated with 4-(5-benzo(1,3)dioxol-5-yl-4-pyridin-2-yl-1H-imidazol-2-yl)benzamide] results in increased expression of GLIPR1 mRNA (PMID 27188386)
- [NOG protein co-treated with Valproic Acid co-treated with dorsomorphin co-treated with 4-(5-benzo(1,3)dioxol-5-yl-4-pyridin-2-yl-1H-imidazol-2-yl)benzamide] results in increased expression of GLIPR2 mRNA (PMID 27188386)
- [NOG protein co-treated with trichostatin A co-treated with dorsomorphin co-treated with 4-(5-benzo(1,3)dioxol-5-yl-4-pyridin-2-yl-1H-imidazol-2-yl)benzamide] results in decreased expression of GLIS2 mRNA (PMID 27188386)
- [NOG protein co-treated with Valproic Acid co-treated with dorsomorphin co-treated with 4-(5-benzo(1,3)dioxol-5-yl-4-pyridin-2-yl-1H-imidazol-2-yl)benzamide] results in decreased expression of GLIS2 mRNA (PMID 27188386)
- [NOG protein co-treated with entinostat co-treated with dorsomorphin co-treated with 4-(5-benzo(1,3)dioxol-5-yl-4-pyridin-2-yl-1H-imidazol-2-yl)benzamide] results in decreased expression of GLIS3 mRNA (PMID 27188386)
- [NOG protein co-treated with mercuric bromide co-treated with dorsomorphin co-treated with 4-(5-benzo(1,3)dioxol-5-yl-4-pyridin-2-yl-1H-imidazol-2-yl)benzamide] results in decreased expression of GLIS3 mRNA (PMID 27188386)
- [NOG protein co-treated with Panobinostat co-treated with dorsomorphin co-treated with 4-(5-benzo(1,3)dioxol-5-yl-4-pyridin-2-yl-1H-imidazol-2-yl)benzamide] results in decreased expression of GLIS3 mRNA (PMID 27188386)
- [NOG protein co-treated with p-Chloromercuribenzoic Acid co-treated with dorsomorphin co-treated with 4-(5-benzo(1,3)dioxol-5-yl-4-pyridin-2-yl-1H-imidazol-2-yl)benzamide] results in decreased expression of GLIS3 mRNA (PMID 27188386)
- [NOG protein co-treated with Phenylmercuric Acetate co-treated with dorsomorphin co-treated with 4-(5-benzo(1,3)dioxol-5-yl-4-pyridin-2-yl-1H-imidazol-2-yl)benzamide] results in decreased expression of GLIS3 mRNA (PMID 27188386)
- [NOG protein co-treated with trichostatin A co-treated with dorsomorphin co-treated with 4-(5-benzo(1,3)dioxol-5-yl-4-pyridin-2-yl-1H-imidazol-2-yl)benzamide] results in decreased expression of GLIS3 mRNA (PMID 27188386)
- [NOG protein co-treated with Valproic Acid co-treated with dorsomorphin co-treated with 4-(5-benzo(1,3)dioxol-5-yl-4-pyridin-2-yl-1H-imidazol-2-yl)benzamide] results in decreased expression of GLIS3 mRNA (PMID 27188386)
- [NOG protein co-treated with Valproic Acid co-treated with dorsomorphin co-treated with 4-(5-benzo(1,3)dioxol-5-yl-4-pyridin-2-yl-1H-imidazol-2-yl)benzamide] results in decreased expression of GLMP mRNA (PMID 27188386)
- [NOG protein co-treated with entinostat co-treated with dorsomorphin co-treated with 4-(5-benzo(1,3)dioxol-5-yl-4-pyridin-2-yl-1H-imidazol-2-yl)benzamide] results in decreased expression of GLRB mRNA (PMID 27188386)
- [NOG protein co-treated with Phenylmercuric Acetate co-treated with dorsomorphin co-treated with 4-(5-benzo(1,3)dioxol-5-yl-4-pyridin-2-yl-1H-imidazol-2-yl)benzamide] results in increased expression of GLRX mRNA (PMID 27188386)
- [NOG protein co-treated with Valproic Acid co-treated with dorsomorphin co-treated with 4-(5-benzo(1,3)dioxol-5-yl-4-pyridin-2-yl-1H-imidazol-2-yl)benzamide] results in increased expression of GLRX mRNA (PMID 27188386)
- [NOG protein co-treated with mercuric bromide co-treated with dorsomorphin co-treated with 4-(5-benzo(1,3)dioxol-5-yl-4-pyridin-2-yl-1H-imidazol-2-yl)benzamide] results in increased expression of GLRX2 mRNA (PMID 27188386)
- [NOG protein co-treated with Panobinostat co-treated with dorsomorphin co-treated with 4-(5-benzo(1,3)dioxol-5-yl-4-pyridin-2-yl-1H-imidazol-2-yl)benzamide] results in increased expression of GLRX2 mRNA (PMID 27188386)
- [NOG protein co-treated with Phenylmercuric Acetate co-treated with dorsomorphin co-treated with 4-(5-benzo(1,3)dioxol-5-yl-4-pyridin-2-yl-1H-imidazol-2-yl)benzamide] results in increased expression of GLRX2 mRNA (PMID 27188386)
- [NOG protein co-treated with trichostatin A co-treated with dorsomorphin co-treated with 4-(5-benzo(1,3)dioxol-5-yl-4-pyridin-2-yl-1H-imidazol-2-yl)benzamide] results in increased expression of GLRX2 mRNA (PMID 27188386)
- [NOG protein co-treated with Valproic Acid co-treated with dorsomorphin co-treated with 4-(5-benzo(1,3)dioxol-5-yl-4-pyridin-2-yl-1H-imidazol-2-yl)benzamide] results in increased expression of GLRX2 mRNA (PMID 27188386)
- [NOG protein co-treated with mercuric bromide co-treated with dorsomorphin co-treated with 4-(5-benzo(1,3)dioxol-5-yl-4-pyridin-2-yl-1H-imidazol-2-yl)benzamide] results in increased expression of GLS mRNA (PMID 27188386)
- [NOG protein co-treated with Panobinostat co-treated with dorsomorphin co-treated with 4-(5-benzo(1,3)dioxol-5-yl-4-pyridin-2-yl-1H-imidazol-2-yl)benzamide] results in increased expression of GLS mRNA (PMID 27188386)
- [NOG protein co-treated with p-Chloromercuribenzoic Acid co-treated with dorsomorphin co-treated with 4-(5-benzo(1,3)dioxol-5-yl-4-pyridin-2-yl-1H-imidazol-2-yl)benzamide] results in increased expression of GLS mRNA (PMID 27188386)
- [NOG protein co-treated with Phenylmercuric Acetate co-treated with dorsomorphin co-treated with 4-(5-benzo(1,3)dioxol-5-yl-4-pyridin-2-yl-1H-imidazol-2-yl)benzamide] results in increased expression of GLS mRNA (PMID 27188386)
- [NOG protein co-treated with trichostatin A co-treated with dorsomorphin co-treated with 4-(5-benzo(1,3)dioxol-5-yl-4-pyridin-2-yl-1H-imidazol-2-yl)benzamide] results in increased expression of GLS mRNA (PMID 27188386)
- [NOG protein co-treated with Valproic Acid co-treated with dorsomorphin co-treated with 4-(5-benzo(1,3)dioxol-5-yl-4-pyridin-2-yl-1H-imidazol-2-yl)benzamide] results in increased expression of GLS mRNA (PMID 27188386)
- [NOG protein co-treated with entinostat co-treated with dorsomorphin co-treated with 4-(5-benzo(1,3)dioxol-5-yl-4-pyridin-2-yl-1H-imidazol-2-yl)benzamide] results in increased expression of GLS2 mRNA (PMID 27188386)
- [NOG protein co-treated with trichostatin A co-treated with dorsomorphin co-treated with 4-(5-benzo(1,3)dioxol-5-yl-4-pyridin-2-yl-1H-imidazol-2-yl)benzamide] results in decreased expression of GLT1D1 mRNA (PMID 27188386)
- [NOG protein co-treated with Valproic Acid co-treated with dorsomorphin co-treated with 4-(5-benzo(1,3)dioxol-5-yl-4-pyridin-2-yl-1H-imidazol-2-yl)benzamide] results in decreased expression of GLT1D1 mRNA (PMID 27188386)
- [NOG protein co-treated with entinostat co-treated with dorsomorphin co-treated with 4-(5-benzo(1,3)dioxol-5-yl-4-pyridin-2-yl-1H-imidazol-2-yl)benzamide] results in increased expression of GLT8D2 mRNA (PMID 27188386)
- [NOG protein co-treated with trichostatin A co-treated with dorsomorphin co-treated with 4-(5-benzo(1,3)dioxol-5-yl-4-pyridin-2-yl-1H-imidazol-2-yl)benzamide] results in increased expression of GLT8D2 mRNA (PMID 27188386)
- [NOG protein co-treated with Valproic Acid co-treated with dorsomorphin co-treated with 4-(5-benzo(1,3)dioxol-5-yl-4-pyridin-2-yl-1H-imidazol-2-yl)benzamide] results in increased expression of GLT8D2 mRNA (PMID 27188386)
- [NOG protein co-treated with Vorinostat co-treated with dorsomorphin co-treated with 4-(5-benzo(1,3)dioxol-5-yl-4-pyridin-2-yl-1H-imidazol-2-yl)benzamide] results in increased expression of GLT8D2 mRNA (PMID 27188386)
- [NOG protein co-treated with entinostat co-treated with dorsomorphin co-treated with 4-(5-benzo(1,3)dioxol-5-yl-4-pyridin-2-yl-1H-imidazol-2-yl)benzamide] results in decreased expression of GLUD2 mRNA (PMID 27188386)
- [NOG protein co-treated with p-Chloromercuribenzoic Acid co-treated with dorsomorphin co-treated with 4-(5-benzo(1,3)dioxol-5-yl-4-pyridin-2-yl-1H-imidazol-2-yl)benzamide] results in decreased expression of GLUD2 mRNA (PMID 27188386)
- [NOG protein co-treated with Phenylmercuric Acetate co-treated with dorsomorphin co-treated with 4-(5-benzo(1,3)dioxol-5-yl-4-pyridin-2-yl-1H-imidazol-2-yl)benzamide] results in decreased expression of GLUD2 mRNA (PMID 27188386)
- [NOG protein co-treated with trichostatin A co-treated with dorsomorphin co-treated with 4-(5-benzo(1,3)dioxol-5-yl-4-pyridin-2-yl-1H-imidazol-2-yl)benzamide] results in decreased expression of GLUD2 mRNA (PMID 27188386)
- [NOG protein co-treated with Valproic Acid co-treated with dorsomorphin co-treated with 4-(5-benzo(1,3)dioxol-5-yl-4-pyridin-2-yl-1H-imidazol-2-yl)benzamide] results in decreased expression of GLUD2 mRNA (PMID 27188386)
- [NOG protein co-treated with Vorinostat co-treated with dorsomorphin co-treated with 4-(5-benzo(1,3)dioxol-5-yl-4-pyridin-2-yl-1H-imidazol-2-yl)benzamide] results in decreased expression of GLUD2 mRNA (PMID 27188386)
- [NOG protein co-treated with trichostatin A co-treated with dorsomorphin co-treated with 4-(5-benzo(1,3)dioxol-5-yl-4-pyridin-2-yl-1H-imidazol-2-yl)benzamide] results in increased expression of GLUL mRNA (PMID 27188386)
- [NOG protein co-treated with Phenylmercuric Acetate co-treated with dorsomorphin co-treated with 4-(5-benzo(1,3)dioxol-5-yl-4-pyridin-2-yl-1H-imidazol-2-yl)benzamide] results in decreased expression of GLYATL1 mRNA (PMID 27188386)
- [NOG protein co-treated with Valproic Acid co-treated with dorsomorphin co-treated with 4-(5-benzo(1,3)dioxol-5-yl-4-pyridin-2-yl-1H-imidazol-2-yl)benzamide] results in increased expression of GM2A mRNA (PMID 27188386)
- [NOG protein co-treated with Valproic Acid co-treated with dorsomorphin co-treated with 4-(5-benzo(1,3)dioxol-5-yl-4-pyridin-2-yl-1H-imidazol-2-yl)benzamide] results in increased expression of GMDS mRNA (PMID 27188386)
- [NOG protein co-treated with Valproic Acid co-treated with dorsomorphin co-treated with 4-(5-benzo(1,3)dioxol-5-yl-4-pyridin-2-yl-1H-imidazol-2-yl)benzamide] results in increased expression of GMFG mRNA (PMID 27188386)
- [NOG protein co-treated with mercuric bromide co-treated with dorsomorphin co-treated with 4-(5-benzo(1,3)dioxol-5-yl-4-pyridin-2-yl-1H-imidazol-2-yl)benzamide] results in increased expression of GNA14 mRNA (PMID 27188386)
- [NOG protein co-treated with Phenylmercuric Acetate co-treated with dorsomorphin co-treated with 4-(5-benzo(1,3)dioxol-5-yl-4-pyridin-2-yl-1H-imidazol-2-yl)benzamide] results in increased expression of GNA14 mRNA (PMID 27188386)
